Curated model of A. baumannii ATCC 19606 (BioModels MODEL2406250008): ABC Transport
Organism: Acinetobacter baumannii ATCC 19606 = CIP 70.34 = JCM 6841
2 reactions and 3 genes.

reaction | equation | compartment | EC | gene rule | PMID
R979: L-Alanyl-Glycine ABC transporter | External L-Alanyl-Glycine [extracellular] + ATP [cytoplasm] -> L-Alanyl-Glycine [cytoplasm] + ADP [cytoplasm] + Orthophosphate [cytoplasm] | several | - | PROKKA_00027 and (PROKKA_03069 or PROKKA_03070) | -
R981: Glycine-L-proline ABC transporter | External Glycine-L-Proline [extracellular] + ATP [cytoplasm] -> Glycine-L-Proline [cytoplasm] + ADP [cytoplasm] + Orthophosphate [cytoplasm] | several | - | PROKKA_00027 and (PROKKA_03069 or PROKKA_03070) | -

Genes: PROKKA_00027, PROKKA_03069, PROKKA_03070